Organism: Rattus norvegicus
Source: CORUM 5.0

Subunits:
Cry1
Cry2
Nono
Per1
Wdr5

Complex: Per1-Cry1-Cry2-Nono-Wdr5 complex